Organism: Homo sapiens

Regulation collected from pathway and interaction resources:
1. AR (Androgen receptor) regulates transcription of [this gene product] [HTRIdb; PMID 20610535]
2. MYC (Myc proto-oncogene protein) induces transcription of [this gene product] [DoRothEA-A, HTRI, HTRIdb, RegNetwork, TRED, DoRothEA confidence A; PMID 12695333]
3. Binding partners, no direction known: KRT27 [HINT, HuRI, IntAct; PMID 33961781, 32296183]

Intercellular roles and location: ecm, intracellular

Target: GAS8
Identifier: O95995
Protein name: Dynein regulatory complex subunit 4